MNXR152712: acyl-[acyl-carrier-protein] synthetase  (tuberculostearic acid)

Reaction: 10-methylstearic acid (MNXM1107000) + ATP (MNXM3) + ACP (MNXM740696) = diphosphate (MNXM11) + 10methyl stearyoyl-ACP (MNXM3431) + AMP (MNXM728294)
Not balanced or not checked.
Compounds:
- 10-methylstearic acid (MNXM1107000; seedM:cpd15992)
- ATP (MNXM3; chebi:30616), C10H12N5O13P3, charge -4, SMILES NC1=NC=NC2=C1N=CN2[C@@H]1O[C@H](COP(=O)([O-])OP(=O)([O-])OP(=O)([O-])[O-])[C@@H](O)[C@H]1O
- ACP (MNXM740696; seedM:cpd11493)
- diphosphate (MNXM11; chebi:33019), HO7P2, charge -3, SMILES [H]OP(=O)([O-])OP(=O)([O-])[O-]
- 10methyl stearyoyl-ACP (MNXM3431; biggM:mstrACP)
- AMP (MNXM728294; chebi:456215), C10H12N5O7P, charge -2, SMILES NC1=NC=NC2=C1N=CN2[C@@H]1O[C@H](COP(=O)([O-])[O-])[C@@H](O)[C@H]1O

The same reaction in each source database:
- ModelSEED rxn10658 (acyl-[acyl-carrier-protein] synthetase  (tuberculostearic acid); AACPS10; acyl-[acyl-carrier-protein] synthetase (tuberculostearic acid)): ATP + ACP + 10-methylstearic acid = PPi + AMP + 2 H+ + 10methyl stearyoyl-ACP
